SLC26A5 (solute carrier family 26, member 5 (prestin))
Signalling relations curated in SPIKE. Organism: Homo sapiens.

- Upstream: KCNQ4 activates (+) SLC26A5 [Chambard 2005, PMID 15660259]
- Interacts with: KCNQ4 [PMID 15660259]